Type: small molecule
Organism: Homo sapiens

Targets:
[this small molecule] up-regulates the activity of PFK (protein family) by binding. PMID 19454274
[this small molecule] up-regulates the activity of PFKL by binding. PMID 19454274
[this small molecule] up-regulates the activity of PFKM by binding. PMID 19454274
[this small molecule] up-regulates the activity of PFKP by binding. PMID 19454274
[this small molecule] up-regulates the quantity of β-D-fructose 6-phosphate (small molecule) as its precursor. PMID 30553771

Regulator: beta-D-fructofuranose 2,6-bisphosphate
Identifier: CHEBI:28602